EC 1.1.5.5: alcohol dehydrogenase (quinone)

Reaction catalysed:
- ethanol + a ubiquinone = a ubiquinol + acetaldehyde
Other names: PQQ alcohol dehydrogenase; PQQ-dependent ADH; PQQ-dependent alcohol dehydrogenase; pyrroloquinoline quinone-dependent alcohol dehydrogenase; quinoprotein ADH; quinoprotein alcohol dehydrogenase; type III ADH
Comments:
- Only described in acetic acid bacteria where it is involved in acetic acid production.
- Associated with membrane.
- Electron acceptor is membrane ubiquinone.
- A model structure suggests that, like all other quinoprotein alcohol dehydrogenases, the catalytic subunit has an 8-bladed 'propeller' structure, a calcium ion bound to the PQQ in the active site and an unusual disulfide ring structure in close proximity to the PQQ; the catalytic subunit also has a heme c in the C-terminal domain.
- The enzyme has two additional subunits, one of which contains three molecules of heme c.
- It does not require amines for activation.
- It has a restricted substrate specificity, oxidizing a few primary alcohols (C2 to C6), but not methanol, secondary alcohols and some aldehydes.
- It is assayed with phenazine methosulfate or with ferricyanide.
Class: Oxidoreductases (EC 1.-.-.-) > Acting on the CH-OH group of donors (EC 1.1.-.-) > With a quinone or similar compound as acceptor (EC 1.1.5.-)
Rhea reactions: ethanol + a ubiquinone = a ubiquinol + acetaldehyde (RHEA:26442)
Cofactors recorded on its proteins: heme c (7), pyrroloquinoline quinone (4), Ca(2+) (4)

Swiss-Prot proteins (7 in 4 organisms):
- Acetobacter aceti: adhA (P18278)
- Gluconacetobacter polyoxogenes (Acetobacter polyoxogenes): adhA (P28036), adhB (P0A388)
- Gluconobacter oxydans (strain 621H) (Gluconobacter suboxydans): adhA (O05542), adhB (Q47945)
- Komagataeibacter europaeus (Gluconacetobacter europaeus): adhA (Q44002), adhB (P0A389)
